EC 1.5.1.19: D-nopaline dehydrogenase (BRENDA)
Reaction: N2-(D-1,3-dicarboxypropyl)-L-arginine + NADP+ + H2O = L-arginine + 2-oxoglutarate + NADPH + H+
Class: Oxidoreductases > Acting on the CH-NH group of donors > With NAD+ or NADP+ as acceptor
Synonyms: Atu6015, D-nopaline synthase, dehydrogenase, nopaline, flavin-containing opine dehydrogenase, GN325_22415, nopaline dehydrogenase, nopaline synthase, NOS
KEGG pathways: Arginine and proline metabolism

Protein:
- Agrobacterium tumefaciens [Monneuse 1987]
- expression in Nicotiana tabacum NT1 cells; Agrobacterium tumefaciens [Kim 1997]
- expression of Agrobacterium tumor-inducing plasmid pTiT37 encoding nopaline synthase gene in Escherichia coli; Agrobacterium tumefaciens [Gafni 1985]
- inoculated with Agrobacterium tumefaciens, strain A 208 having plasmid pTi37; Brassica juncea [Mathews 1985]
- sunflower, crown gall tissue induced by Agrobacterium tumefaciens strain C58 or T37; Helianthus annuus [Kemp 1979]
- A0A1S2E988; Agrobacterium vitis, Agrobacterium vitis ICMP 10753 [Turgut 2021]
- nos (A9CL08); Agrobacterium tumefaciens, Agrobacterium tumefaciens C58 / ATCC 33970 [Watanabe 2015]

Reaction and mechanism:
- N2-(D-1,3-dicarboxypropyl)-L-arginine + NADP+ + H2O = L-arginine + 2-oxoglutarate + NADPH + H+ (ter-bi rapid-equilibrium random-order mechanism); Helianthus annuus [Kemp 1979]

Natural substrates and products:
- L-arginine + 2-oxoglutarate + NADPH + H+ => N2-(D-1,3-dicarboxypropyl)-L-arginine + NADP+ + H2O; Agrobacterium tumefaciens, Agrobacterium tumefaciens C58 / ATCC 33970 [Watanabe 2015]
- L-arginine + 2-oxoglutarate + NADPH -> N2-(D-1,3-dicarboxypropyl)-L-arginine + NADP+ + H2O (in vivo synthesis of both N2-(1,3-dicarboxyphopyl)arginine and N2-(1,3-dicarboxypropyl)ornithine in crown gall tissues); Helianthus annuus [Kemp 1979]
- L-ornithine + 2-oxoglutarate + NADPH -> N2-(1,3-dicarboxypropyl)-L-ornithine + NADP+ + H2O (in vivo synthesis of both N2-(1,3-dicarboxyphopyl)arginine and N2-(1,3-dicarboxypropyl)ornithine in crown gall tissues); Helianthus annuus [Kemp 1979]
- N2-(D-1,3-dicarboxypropyl)-L-arginine + NADP+ + H2O <=> L-arginine + 2-oxoglutarate + NADPH + H+; Agrobacterium vitis, Agrobacterium vitis ICMP 10753 [Turgut 2021]

Substrates and products:
- analysis of specificity of electron acceptors using 4-iodonitrotetrazolium violet (INT) or nitroblue tetrazolium (NBT) together with phenazine methosulfate (PMS) (electron-transfer intermediate), ferricyanide, horse heart cytochrome c, and NAD(P)+; Agrobacterium tumefaciens, Agrobacterium tumefaciens C58 / ATCC 33970 [Watanabe 2015]
- L-arginine + 2-oxoglutarate + NADPH + H+ -> N2-(D-1,3-dicarboxypropyl)-L-arginine + NADP+ + H2O (the reduction reaction is highly preferred); Agrobacterium tumefaciens, Agrobacterium tumefaciens C58 / ATCC 33970 [Watanabe 2015]
- L-arginine + 2-oxoglutarate + NADPH -> N2-(D-1,3-dicarboxypropyl)-L-arginine + NADP+ + H2O; Brassica juncea [Mathews 1985]
- L-arginine + 2-oxoglutarate + NADPH -> N2-(D-1,3-dicarboxypropyl)-L-arginine + NADP+ + H2O (product: i.e. nopaline); Helianthus annuus [Kemp 1979]
- L-ornithine + 2-oxoglutarate + NADPH -> N2-(1,3-dicarboxypropyl)-L-ornithine + NADP+ + H2O (product: i.e. ornaline); Helianthus annuus [Kemp 1979]

Cofactors:
- NADH; Helianthus annuus [Kemp 1979]
- NADP+; Agrobacterium vitis [Turgut 2021]
- NADPH; Helianthus annuus, Agrobacterium tumefaciens, Brassica juncea [Kemp 1979, Gafni 1985, Mathews 1985, Kim 1997, Watanabe 2015]

Inhibitors (-):
- 2-oxoglutarate (substrate inhibition above 10fold Km); Helianthus annuus [Kemp 1979]
- NADPH (substrate inhibition above 10fold Km); Helianthus annuus [Kemp 1979]

KM:
- 0.008 mM for NADPH (nopaline synthesis); Helianthus annuus [Kemp 1979]
- 0.009 mM for NADPH (ornaline synthesis); Helianthus annuus [Kemp 1979]
- 0.74 mM for L-arginine; Helianthus annuus [Kemp 1979]
- 0.9 mM for 2-oxoglutarate; Helianthus annuus [Kemp 1979]
- 1 mM for NADPH; Helianthus annuus [Kemp 1979]
- 3.7 mM for L-ornithine; Helianthus annuus [Kemp 1979]

Specific activity:
- 26.34 µmol/min/mg; Helianthus annuus [Kemp 1979]

Function:
- crown gall disease caused by Allorhizobium vitis is one of the most destructive diseases in grapevine cultivation from an economical perspective. The bacterial pathogen exists systemically in grapevines and spreads through cuttings used for propagation material obtained from grapevines, living vines, and mother blocks, which poses a high risk for certified grapevine nursery material cultivation, nursery industry, and growers. Therefore, in this study, real-time PCR-based methods were developed for effectively and accurately determining the presence and the density of the bacterial pathogen in grapevine nursery material and the data used for indexing programs. Octopine-, nopaline-, and vitopine-catabolizing A. vitis strain-specific primer and locked nucleic acid (LNA) probe sets were determined depending on the ocs, nos, vis, vitopine iaaM, and vitopine virD2 genes. Primer-probe sets were then used to amplify the octopine synthase gene (62 bp) from octopine strains, the nopaline synthase gene (78 bp) from nopaline strains, and the vitopine synthase gene (60 bp) from vitopine strains, as well as the vitopine iaaM gene (60 bp) and the vitopine virD2 gene (66 bp) of A. vitis. The detection of Allorhizobium vitis strains from bacterial suspension or extracted plant sap can be achieved within a short time (i.e. 20-25 min) with real-time PCR-based assays using the designed primer and probe sets, method development and evaluation, overview; Agrobacterium vitis [Turgut 2021]

Source tissue:
- no activity in habituated tissue or in octopine-type crown gall tissue; Helianthus annuus [Kemp 1979]
- crown gall (induced by Agrobacterium tumefaciens, strain C58 or T37 in Helianthus annuus L.); Helianthus annuus [Kemp 1979]
- plant tumor tissue (axenic tumor tissue and shoots regenerated from tumor tissue of Brassica juncea inoculated with Agrobacterium tumefaciens, strain A 208 having plasmid pTiT37); Brassica juncea [Mathews 1985]

Variants:
- development of a real-time PCR assay using locked nucleic acid probe for the detection of octopine, nopaline, and vitopine strains of tumorigenic Allorhizobium vitis in grapevines; Agrobacterium vitis [Turgut 2021]
- internal deletions in the nos-promoter; Agrobacterium tumefaciens [Kim 1997]

Subunits:
- tetramer (4 * 40000, SDS-PAGE); Helianthus annuus [Kemp 1979]

Molecular weight:
- 158000 Da (crown gall tissue induced by Agrobacterium tumefaciens strain C58 or T37, gel filtration); Helianthus annuus [Kemp 1979]
- 40000 Da (4 * 40000, SDS-PAGE); Helianthus annuus [Kemp 1979]

pH optimum:
- 6 (nopaline synthesis); Helianthus annuus [Kemp 1979]
- 6.5 (ornaline synthesis); Helianthus annuus [Kemp 1979]
- 9 (assay at); Agrobacterium tumefaciens [Watanabe 2015]

Temperature optimum:
- 25 °C (assay at); Helianthus annuus [Kemp 1979]
- 30 °C (assay at); Agrobacterium tumefaciens [Watanabe 2015]

Storage:
- 4°C, several months in 10 mM Tris; Helianthus annuus [Kemp 1979]

Cloning:
- expression in Nicotiana tabacum NT1 cells under nos-promoter with internal deletions; Agrobacterium tumefaciens [Kim 1997]
- expression of Agrobacterium tumor-inducing plasmid pTiT37 gene encoding nopaline synthase in Escherichia coli; Agrobacterium tumefaciens [Gafni 1985]
- gene GN325_22415 or nos, cloning from strain ICMP 10753, real-time PCR enzyme expression analysis; Agrobacterium vitis [Turgut 2021]
- gene nos, and amino acid sequence determination, analysis, and comparisons, genetic structure, phylogenetic analysis, recombinant expression of N-terminally His6-tagged enzyme in Escherichia coli strain BL21(DE3); Agrobacterium tumefaciens [Watanabe 2015]

Purification:
- crown gall tissue induced by Agrobacterium tumefaciens strain C58 or T37; Helianthus annuus [Kemp 1979]
- recombinant His6-tagged enzyme from Escherichia coli strain BL21(DE3) by nickel affinity chromatography, ultrafiltration, dialysis, and gel filtration; Agrobacterium tumefaciens [Watanabe 2015]

Names used:
- Atu6015; Agrobacterium tumefaciens [Watanabe 2015]
- flavin-containing opine dehydrogenase; Agrobacterium tumefaciens [Watanabe 2015]
- GN325_22415; Agrobacterium vitis [Turgut 2021]
- nopaline synthase; Agrobacterium tumefaciens, Agrobacterium vitis [Watanabe 2015, Turgut 2021]
- NOS; Agrobacterium tumefaciens, Agrobacterium vitis [Watanabe 2015, Turgut 2021]

References:
[Kemp 1979] Kemp, J.D.; Sutton, D.W.; Hack, E. Purification and characterization of the crown gall specific enzyme nopaline synthase (1979), Biochemistry, 18, 3755-3760.
[Gafni 1985] Gafni, Y.; Chilton, M.D. Expression of the nopaline synthase gene in Escherichia coli (1985), Gene, 39, 141-146.
[Mathews 1985] Mathews, V.H.; Bhatia, C.R.; Mitra, R.; Krishna, T.G.; Rao, P.S. Regeneration of shoots from Brassica juncea (Linn) czern and coss cells transformed by agrobacterium tumefaciens and expression of nopaline dehydrogenase genes (1985), Plant Sci., 39, 49-54.
[Kim 1997] Kim, Y.; An, G. Characterization of a hexamer motif and b element of the nopaline synthase (nos) promoter (1997), Mol. Cells, 7, 84-89.
[Monneuse 1987] Monneuse, M.O.; Rouze, P. Sequence comparisons between Agrobacterium tumefaciens T-DNA-encoded octopine and nopaline dehydrogenases and other nucleotide-requiring enzymes: structural and evolutionary implications (1987), J. Mol. Evol., 25, 46-57.
[Watanabe 2015] Watanabe, S.; Sueda, R.; Fukumori, F.; Watanabe, Y. Characterization of flavin-containing opine dehydrogenase from bacteria (2015), PLoS ONE, 10, e0138434 .
[Turgut 2021] Turgut, A.; Basim, H. Development of a real-time PCR assay using locked nucleic acid probe for the detection of octopine, nopaline, and vitopine strains of tumorigenic Allorhizobium vitis in grapevines (2021), Crop Prot., 145, 105620 .